# p27-Cdk2-Fgf2 complex

Organism: Oryctolagus cuniculus
Source: CORUM
Cell line: eye
Purification: coimmunoprecipitation
Reference: PMID 17209046

Subunits (3):
- FGF2 (fibroblast growth factor 2): Fibroblast growth factor 2
- CDK2 (cyclin dependent kinase 2): Cyclin-dependent kinase 2
- CDKN1B (cyclin dependent kinase inhibitor 1B): Cyclin-dependent kinase inhibitor 1B

Functions: protein phosphorylation; cell cycle G1/S phase transition
